Organism: Cupriavidus taiwanensis (strain DSM 17343 / BCRC 17206 / CCUG 44338 / CIP 107171 / LMG 19424 / R1) (Ralstonia taiwanensis (strain LMG 19424))

Sub-pathway: D-alanine from L-alanine
Step 1 of 1: Alanine racemase, gene alr (RALTA_A1734), UniProt B3R2F9, EC 5.1.1.1
  L-alanine = D-alanine [RHEA:20249]
  Cofactors: pyridoxal 5'-phosphate
  Function: Catalyzes the interconversion of L-alanine and D-alanine. May also act on other amino acids.
  Evidence for the pathway: by sequence model

Pathway: D-alanine biosynthesis (amino-acid biosynthesis) in Cupriavidus taiwanensis (strain DSM 17343 / BCRC 17206 / CCUG 44338 / CIP 107171 / LMG 19424 / R1) (Ralstonia taiwanensis (strain LMG 19424)).
